phosphoglucosamine mutase (Phosphoglucosamine mutase, glmM, UniProt Q02FS3)

Organism: Pseudomonas aeruginosa UCBPP-PA14
EC: 5.4.2.10

Function
Catalyzes the conversion of glucosamine-6-phosphate to glucosamine-1-phosphate.

Reactions catalysed
Glucosamine 6-phosphate <=> Glucosamine-1P
D-glucosamine 6-phosphate <=> Glucosamine-1P